coagulation factor II (thrombin)
KEGG ortholog K01313
Symbol: F2
EC: 3.4.21.5

Pathways
* Phospholipase D signaling pathway (map04072)
* Neuroactive ligand-receptor interaction (map04080)
* Complement and coagulation cascades (map04610)
* Platelet activation (map04611)
* Regulation of actin cytoskeleton (map04810)
* Pathogenic Escherichia coli infection (map05130)
* Coronavirus disease - COVID-19 (map05171)
* Pathways in cancer (map05200)

Diseases
* Inherited thrombophilia (H00223)
* Congenital prothrombin deficiency (H01254)

Functional classification
* KEGG Orthology (KO) > Brite Hierarchies > Protein families: metabolism > Peptidases and inhibitors
* KEGG Orthology (KO) > Brite Hierarchies > Protein families: signaling and cellular processes > Exosome
* KEGG Orthology (KO) > Brite Hierarchies > Protein families: signaling and cellular processes > Glycosaminoglycan binding proteins
* Enzymes > 3. Hydrolases > 3.4  Acting on peptide bonds (peptidases) > 3.4.21  Serine endopeptidases > 3.4.21.5  thrombin
* Peptidases and inhibitors > Serine peptidases > Family S1: chymotrypsin family
* Exosome > Exosomal proteins > Exosomal proteins of hepatic cells
* Glycosaminoglycan binding proteins > Heparan sulfate / Heparin > Coagulation and fibrinolysis

Genes in model organisms
* Homo sapiens (human): F2
* Mus musculus (house mouse): F2
* Rattus norvegicus (rat): F2
* Danio rerio (zebrafish): f2

References
* MacGillivray RT and Davie EW. Characterization of bovine prothrombin mRNA and its translation product. Biochemistry 23:1626-34 (1984) PMID:6326805
* Glenn KC et al. Synthetic peptides bind to high-affinity thrombin receptors and modulate thrombin mitogenesis. Pept Res 1:65-73 (1988) PMID:2856554
